# 5'-Deoxyadenosin-5'-yl radical
KEGG compound C22949

[Properties]
* Formula: C10H10N5O3
* Exact mass: 248.0784
* Mol weight: 248.22

[Reactions]
* S-Adenosyl-L-methionine + Reduced acceptor <=> 5'-Deoxyadenosin-5'-yl radical + L-Methionine + Acceptor (R13373, EC 5.3.99.13)
* 5'-Deoxyadenosin-5'-yl radical + dAMP + Acceptor <=> 4'-Phospho-dehydrooxetanocin + 5'-Deoxyadenosine + Reduced acceptor (R13374, EC 5.3.99.13)

[Cross-references]
* PubChem: 500141080
